MNXR181437: alcohol dehydrogenase [NAD(P)+]

Reaction: NADH (MNXM10) + levopimaradienal (MNXM734867) = eicosan-1-ol (MNXM32770) + NAD(+) (MNXM8)
Not balanced or not checked.
Compounds:
- NADH (MNXM10; chebi:57945), C21H27N7O14P2, charge -2, SMILES NC(=O)C1=CN([C@@H]2O[C@H](COP(=O)([O-])OP(=O)([O-])OC[C@H]3O[C@@H](N4C=NC5=C4N=CN=C5N)[C@H](O)[C@@H]3O)[C@@H](O)[C@H]2O)C=CC1
- levopimaradienal (MNXM734867; metacycM:CPD-8707), C20H30O, charge 0, SMILES CC(C)C1=CC[C@H]2C(=C1)CCC1[C@]2(C)CCC[C@@]1(C)C=O
- eicosan-1-ol (MNXM32770; chebi:75627), C20H42O, charge 0, SMILES CCCCCCCCCCCCCCCCCCCCO
- NAD(+) (MNXM8; chebi:57540), C21H26N7O14P2, charge -1, SMILES NC(=O)C1=CC=C[N+]([C@@H]2O[C@H](COP(=O)([O-])OP(=O)([O-])OC[C@H]3O[C@@H](N4C=NC5=C4N=CN=C5N)[C@H](O)[C@@H]3O)[C@@H](O)[C@H]2O)=C1
EC numbers: 1.1.1.71 (alcohol dehydrogenase [NAD(P)(+)])

The same reaction in each source database:
- ModelSEED rxn36108 (alcohol dehydrogenase [NAD(P)+]; ALCOHOL-DEHYDROGENASE-NADP+-RXN.c.metaexp.CPD-7869_CPD-8707_NAD_NADH; alcohol dehydrogenase [NAD(P)]; alcohol:NAD(P)+ oxidoreductase; aldehyde reductase (NADPH/NADH); retinal reductase): NAD + 1-eicosanol = NADH + 11 H+ + levopimaradienal
